Other in Saccharomyces cerevisiae
Subsystem of Szappanos2011_GeneticInteractionNetwork_YeastMetabolism (BioModels MODEL1107190000), a genome-scale metabolic model of Saccharomyces cerevisiae. It holds 10 reactions and 11 genes.

reaction | equation | compartment | EC | gene rule | PMID
ADP ribose 2 3 cyclic phosphodiesterase | 2 3 Cyclic AMP + H + H2O -> Adenosine 2 phosphate | cytosol | - | CPD1 [YGR247W] | -
2 deoxyglucose 6 phosphatase | 2 Deoxy D glucose 6 phosphate + H2O -> 2 Deoxy D glucose + Phosphate | cytosol | 3.1.3.68 | DOG1 [YHR044C] or DOG2 [YHR043C] | -
trans aconitate 3 methyltransferase | trans Aconitate + S Adenosyl L methionine -> E 3 carboxyl 2 pentenedioate 5 methyl ester + S Adenosyl L homocysteine | cytosol | 2.1.1.145 | TMT1 [YER175C] | -
HCO3 equilibration reaction | CO2 + H2O <-> H + Bicarbonate | cytosol | 4.2.1.1 | - | -
HCO3 equilibration reaction | CO2 + H2O <-> H + Bicarbonate | mitochondria | 4.2.1.1 | - | -
HCO3 equilibrium reaction nuclear | CO2 + H2O <-> H + Bicarbonate | nucleus | 4.2.1.1 | - | -
hydrogen peroxide reductase thioredoxin | Hydrogen peroxide + Reduced thioredoxin -> 2 H2O + Oxidized thioredoxin | cytosol | 1.11.1.15, 1.11.1.16 | (TRX1 [YLR043C] and TSA2 [YDR453C]) or (TRX2 [YGR209C] and TSA2 [YDR453C]) | -
hydrogen peroxide reductase thioredoxin mitochondrial | Hydrogen peroxide + Reduced thioredoxin <-> 2 H2O + Oxidized thioredoxin | mitochondria | 1.11.1.15, 1.11.1.16 | PRX1 [YBL064C] and TRX3 [YCR083W] | -
Thioredoxin nuclear irreversible | Hydrogen peroxide + Reduced thioredoxin -> 2 H2O + Oxidized thioredoxin | nucleus | 1.11.1.15, 1.11.1.16 | (DOT5 [YIL010W] and TRX1 [YLR043C]) or (DOT5 [YIL010W] and TRX2 [YGR209C]) | -
hydrogen peroxide reductase thioredoxin peroxisomal | Hydrogen peroxide + Reduced thioredoxin <-> 2 H2O + Oxidized thioredoxin | peroxisome | 1.11.1.15, 1.11.1.16 | (AHP1 [YLR109W] and TRX1 [YLR043C]) or (AHP1 [YLR109W] and TRX2 [YGR209C]) | -